# AMH
Organism: Homo sapiens
Protein name: Anti-Muellerian hormone

Ligands in cell-cell communication lists:
- AMHR2 (Anti-Muellerian hormone type-2 receptor): listed by HPMR (via LIANA); most lists have ligand and receptor the other way round